Pathway figure: Exosomes Regulate NLRP3 Inflammasome in Diseases
Paper: Exosomes Regulate NLRP3 Inflammasome in Diseases. Zhangwang Li, et al. Front Cell Dev Biol. 2021;9:802509. PMC8762245, F2
Automatic matches of the figure's words to Homo sapiens gene names (unchecked): MSC, ABHD5, NLRP3, NEK7

Caption: Different sources-derived exosomes regulate the NLRP3 pathway in various patterns. Exosomes from plasma, macrophages, and mesenchymal stem cells suppress the activation of the NLRP3 pathway or the expression of the key molecule from the related signaling axis to regulate the progression of diseases. Otherwise, cancer cells and some pathogens may behave in another way. They release particular exosomal antigens and morbid substances to model a favorable environment for their own survival. Several pathogenic patterns were found. lncRNA, long non-coding RNA; miRNA, microRNA; PKC, Protein Kinase C. The figure was constructed with BioRender (https://biorender.com/).
